lambda-carrageenase
KEGG ortholog K20853
Symbol: cglA
EC: 3.2.1.162

Functional classification:
  KEGG Orthology (KO) > Not Included in Pathway or Brite > Unclassified: metabolism > Enzymes with EC numbers
  Enzymes > 3. Hydrolases > 3.2  Glycosylases > 3.2.1  Glycosidases, i.e. enzymes that hydrolyse O- and S-glycosyl compounds > 3.2.1.162  lambda-carrageenase

Cross-references:
  COG: COG1520
  GO: 0033957

References:
  Ohta Y and Hatada Y. A novel enzyme, lambda-carrageenase, isolated from a deep-sea bacterium. J Biochem 140:475-81 (2006) doi:10.1093/jb/mvj180
